MNXR207141: reaction in the MetaNetX namespace

Reaction: Dihydrothymine (MNXM1372220) [side 1] = Dihydrothymine (MNXM1372220) [side 2]
Mass and charge balanced. Transport between compartments.

The same reaction in each source database:
- VMH 56DTHMtd: 5,6-dihydrothymine [cytosol] => 5,6-dihydrothymine [extracellular]
- VMH r0975: 5,6-dihydrothymine [mitochondrion] => 5,6-dihydrothymine [cytosol]
